Ligand: Dlk1
Organism: Mus musculus
Protein name: Protein delta homolog 1

Receptors in cell-cell communication lists:
1. Notch1 (Neurogenic locus notch homolog protein 1): listed by Baccin 2020, Cain 2020, CellChatDB v2, CellTalkDB, ConnectomeDB2025, Ding 2016, LIANA mouse consensus, NicheNet v1, Skelly 2018; NOTCH signalling; cell-cell contact; membrane ligand; curators' verdict: correct; PMID 22353464, 29383634, 21419176, 26791579
2. Notch2 (Neurogenic locus notch homolog protein 2): listed by Cain 2020, CellChatDB v2, CellTalkDB, Ding 2016, LIANA mouse consensus, NicheNet v1; NOTCH signalling; cell-cell contact; PMID 22353464
3. Notch3 (Neurogenic locus notch homolog protein 3): listed by Cain 2020, CellChatDB v2, CellTalkDB, LIANA mouse consensus, NicheNet v1, Skelly 2018; NOTCH signalling; cell-cell contact; PMID 22353464
4. Notch4 (Neurogenic locus notch homolog protein 4): listed by Cain 2020, CellChatDB v2, Ding 2016, LIANA mouse consensus, NicheNet v1, Skelly 2018; NOTCH signalling; cell-cell contact; PMID 22353464
5. Acvr2b (Activin receptor type-2B): listed by NicheNet v1; predicted
6. Fgfr1 (Fibroblast growth factor receptor 1): listed by NicheNet v1; predicted
7. Ocln (Occludin): listed by NicheNet v1; predicted
8. Tfrc (Transferrin receptor protein 1): listed by NicheNet v1; predicted